# DONGEN_OXGEN_0.5H_UP

Organism: Arabidopsis thaliana
Source: PlantGSEA

Upregulated significantly within 0.5 hours under 1, 4 or 8% oxygen respectively as compared to 21% oxgen (p<0.05). (File S1 PubmedID:18660497)

BACKGROUND AND AIMS: Oxygen can fall to low concentrations within plant tissues, either because of environmental factors that decrease the external oxygen concentration or because the movement of oxygen through the plant tissues cannot keep pace with the rate of oxygen consumption. Recent studies document that plants can decrease their oxygen consumption in response to relatively small changes in oxygen concentrations to avoid internal anoxia. The molecular mechanisms underlying this response have not been identified yet. The aim of this study was to use transcript and metabolite profiling to investigate the genomic response of arabidopsis roots to a mild decrease in oxygen concentrations.METHODS: Arabidopsis seedlings were grown on vertical agar plates at 21, 8, 4 and 1 % (v/v) external oxygen for 0.5, 2 and 48 h. Roots were analysed for changes in transcript levels using Affymetrix whole genome DNA microarrays, and for changes in metabolite levels using routine GC-MS based metabolite profiling. Root extension rates were monitored in parallel to investigate adaptive changes in growth.KEY RESULTS: The results show that root growth was inhibited and transcript and metabolite profiles were significantly altered in response to a moderate decrease in oxygen concentrations. Low oxygen leads to a preferential up-regulation of genes that might be important to trigger adaptive responses in the plant. A small but highly specific set of genes is induced very early in response to a moderate decrease in oxygen concentrations. Genes that were down-regulated mainly encoded proteins involved in energy-consuming processes. In line with this, root extension growth was significantly decreased which will ultimately save atP and decrease oxygen consumption. This was accompanied by a differential regulation of metabolite levels at short- and long-term incubation at low oxygen.CONCLUSIONS: The results show that there are adaptive changes in root extension involving large-scale reprogramming of gene expression and metabolism when oxygen concentration is decreased in a very narrow range.

Genes (19):
ADH1, AT3G10040, AT3G11580, AT3G23170, AT3G27220, AT4G10270, AT4G14980, AT4G24110, AT4G33070, AT4G33560, AT5G10040, AT5G15120, AT5G39890, AT5G44730, CYP707A3, ERF73, LBD41, NIP2;1, SRO5

Authors: Liming Lai and Xijin Ge
Collection: Literature
